ACOXL
Organism: Homo sapiens
Identifier: Q9NUZ1
Protein name: Acyl-coenzyme A oxidase-like protein

Regulation collected from pathway and interaction resources:
FOXP3 (Forkhead box protein P3) regulates transcription of ACOXL [HTRIdb; PMID 20554955]

Intercellular roles and location: intracellular, transmembrane